Pathway: (R)-mevalonate biosynthesis
Organism: Caldivirga maquilingensis (strain ATCC 700844 / DSM 13496 / JCM 10307 / IC-167)

Class: Metabolic intermediate biosynthesis

Sub-pathway: (R)-mevalonate from acetyl-CoA
Step 2 of 3: Hydroxymethylglutaryl-CoA synthase, gene Cmaq_1240, UniProt A8ME61, EC 2.3.3.10
  acetoacetyl-CoA + acetyl-CoA + H2O => (3S)-3-hydroxy-3-methylglutaryl-CoA + CoA + H(+) [RHEA:10188]
  Evidence for the pathway: by sequence model
